MNXR97312: Omega-6 desaturase (18:2(9Z,12Z)/16:3(4Z,7Z,10Z))

Reaction: Digalactosyldiacylglycerol (1-(9Z,12Z)-octadecadienoyl,2-(4Z,7Z,10Z)-hexadecatrienoyl, 18:2(9Z,12Z)/16:3(4Z,7Z,10Z)) + a reduced ferredoxin [iron-sulfur] cluster + 4 NADP(+) + 2 H2O = Digalactosyldiacylglycerol (1-(9Z)-octadecenoyl,2-(4Z,7Z,10Z)-hexadecatrienoyl, 18:1(9Z)/16:3(4Z,7Z,10Z)) + an oxidized ferredoxin [iron-sulfur] cluster + O2 + 4 NADPH
Not balanced or not checked.
Compounds:
- Digalactosyldiacylglycerol (1-(9Z,12Z)-octadecadienoyl,2-(4Z,7Z,10Z)-hexadecatrienoyl, 18:2(9Z,12Z)/16:3(4Z,7Z,10Z)) (MNXM146273; biggM:dgdg1829Z12Z1634Z7Z10Z)
- a reduced ferredoxin [iron-sulfur] cluster (MNXM169; metacycM:Reduced-ferredoxins), Fe2S2*8, charge 1, SMILES [*][*][Fe+2]1([*][*])[S-2][Fe+3]([*][*])([*][*])[S-2]1
- NADP(+) (MNXM5; chebi:58349), C21H25N7O17P3, charge -3, SMILES NC(=O)C1=CC=C[N+]([C@@H]2O[C@H](COP(=O)([O-])OP(=O)([O-])OC[C@H]3O[C@@H](N4C=NC5=C4N=CN=C5N)[C@H](OP(=O)([O-])[O-])[C@@H]3O)[C@@H](O)[C@H]2O)=C1
- H2O (WATER; mnx:WATER), H2O, charge 0, SMILES [H]O[H]
- Digalactosyldiacylglycerol (1-(9Z)-octadecenoyl,2-(4Z,7Z,10Z)-hexadecatrienoyl, 18:1(9Z)/16:3(4Z,7Z,10Z)) (MNXM146556; biggM:dgdg1819Z1634Z7Z10Z)
- an oxidized ferredoxin [iron-sulfur] cluster (MNXM178; metacycM:Oxidized-ferredoxins), Fe2S2*8, charge 2, SMILES [*][*][Fe+3]1([*][*])[S-2][Fe+3]([*][*])([*][*])[S-2]1
- O2 (MNXM735438; chebi:15379), O2, charge 0, SMILES O=O
- NADPH (MNXM738702; chebi:57783), C21H26N7O17P3, charge -4, SMILES NC(=O)C1=CN([C@@H]2O[C@H](COP(=O)([O-])OP(=O)([O-])OC[C@H]3O[C@@H](N4C=NC5=C4N=CN=C5N)[C@H](OP(=O)([O-])[O-])[C@@H]3O)[C@@H](O)[C@H]2O)C=CC1

The same reaction in each source database:
- BiGG DGDGW6DS1829Z12Z1634Z7Z10Z (Omega-6 desaturase (18:2(9Z,12Z)/16:3(4Z,7Z,10Z))): Digalactosyldiacylglycerol (1-(9Z,12Z)-octadecadienoyl,2-(4Z,7Z,10Z)-hexadecatrienoyl, 18:2(9Z,12Z)/16:3(4Z,7Z,10Z)) + Reduced ferredoxin + 2 H2O H2O + 4 Nicotinamide adenine dinucleotide phosphate = Digalactosyldiacylglycerol (1-(9Z)-octadecenoyl,2-(4Z,7Z,10Z)-hexadecatrienoyl, 18:1(9Z)/16:3(4Z,7Z,10Z)) + Oxidized ferredoxin + 4 Nicotinamide adenine dinucleotide phosphate - reduced + O2 O2
- ModelSEED rxn34930 (omega-6 desaturase (18:2(9Z,12Z)/16:3(4Z,7Z,10Z)); R_DGDGW6DS1829Z12Z1634Z7Z10Z): 4 NADPH + O2 + Oxidizedferredoxin + Digalactosyldiacylglycerol (1-(9Z)-octadecenoyl,2-(4Z,7Z,10Z)-hexadecatrienoyl, 18:1(9Z)/16:3(4Z,7Z,10Z)) = 2 H2O + 4 NADP + Reducedferredoxin + Digalactosyldiacylglycerol (1-(9Z,12Z)-octadecadienoyl,2-(4Z,7Z,10Z)-hexadecatrienoyl, 18:2(9Z,12Z)/16:3(4Z,7Z,10Z))
